Duodenal 5-Hydroxytryptophan Perfusion on Melatonin Synthesis in GI Tract of Sheep
Effects of Duodenal 5-Hydroxytryptophan Perfusion on Melatonin Synthesis in GI Tract of Sheep. Jun Pan, et al. Molecules. 2021 Sep;26(17):5275. PMC8433724, F1

Melatonin synthetic pathway in mammals. TPH: tryptophan hydroxylase, AADC: aryl amino acid decarboxylase, SNAT: serotonin N-acetyltrasferase, ASMT: N-acetyltraptamine methyltrasferase, MAO: monoamine oxidase.
